Ortholog: isobutyryl-CoA dehydrogenase
KEGG ortholog K11538
Symbol: ACAD8
EC: 1.3.99.-

Reactions catalysed:
- 2-Methylpropanoyl-CoA + Acceptor <=> 2-Methylprop-2-enoyl-CoA + Reduced acceptor (R02661)

Pathways:
- Valine, leucine and isoleucine degradation (map00280)
- Metabolic pathways (map01100)

Diseases:
- Isobutyryl-CoA dehydrogenase deficiency (H01279)

Genes in model organisms:
- Homo sapiens (human): ACAD8
- Mus musculus (house mouse): Acad8
- Caenorhabditis elegans (nematode): acdh-9
- Rattus norvegicus (rat): Acad8
- Danio rerio (zebrafish): acad8

Cross-references:
- GO: 0003995

References:
- Nguyen TV et al. Identification of isobutyryl-CoA dehydrogenase and its deficiency in humans. Mol Genet Metab 77:68-79 (2002) PMID:12359132
